Pex12, peroxisomal biogenesis factor 12 (Macaca mulatta)
========================================================

Lipid-related gene in the LIPID MAPS Proteome Database (LMP012883). Gene ID 116718. UniProt O88177.

Alternate names: peroxisome assembly protein 12; PAF-3; peroxin-12; peroxisome assembly factor 3;
Map Location: 10q26
Summary: required for peroxisome biogenesis; functionally complements the mutation in fibroblasts from patients with Zellweger syndrome of complementation group III [RGD, Feb 2006]
KEGG pathways: Peroxisome
GO function: zinc ion binding (IEA)
GO process: peroxisome organization (IMP); protein targeting to peroxisome (IEA)
GO component: integral component of peroxisomal membrane (IEA); peroxisomal membrane (IDA); peroxisome (IDA)
Domains: Peroxisome assembly protein 12; Pex, N-terminal; Zinc finger, RING-type; Zinc finger, RING/FYVE/PHD-type